MNXR201636: reaction in the MetaNetX namespace

Reaction: taurochenodeoxycholate [side 1] = taurochenodeoxycholate [side 2]
Mass and charge balanced. Transport between compartments.

The same reaction in each source database:
- Rhea 71855: taurochenodeoxycholate(out) = taurochenodeoxycholate(in)
- VMH TDCHOLAte: taurochenodeoxycholate [extracellular] => taurochenodeoxycholate [cytosol]
- VMH TDCHOLAtepp: taurochenodeoxycholate [periplasm] => taurochenodeoxycholate [cytosol]
- VMH TDCHOLAtex: taurochenodeoxycholate [extracellular] => taurochenodeoxycholate [periplasm]
- VMH TDCHOLAtx: taurochenodeoxycholate [peroxisome] => taurochenodeoxycholate [cytosol]
